An enzyme

Name of this enzyme: Transferred to 7.2.3.1
EC 7.1.3.2
Class: Translocases > Catalysing the translocation of protons > Linked to the hydrolysis of diphosphate

Comment
* Transferred entry: Na+-exporting diphosphatase. Now EC 7.2.3.1, Na+-exporting diphosphatase

History
* EC 7.1.3.2 created 2021, deleted 2022
